Reaction: Pectic acid(n+1) + H2O <=> D-Galacturonate + Pectic acid(n)
KEGG reaction R06201

Equation:
Pectic acid(n+1) + H2O <=> D-Galacturonate + Pectic acid(n)

Compounds:
* H2O (C00001, H2O)
* D-Galacturonate (C00333, C6H10O7)

Enzymes:
* endo-polygalacturonase (EC 3.2.1.15)
* galacturonan 1,4-alpha-galacturonidase (EC 3.2.1.67)

Comment:
* Same as: R01982 R04320
